Epha4
Organism: Mus musculus
Protein name: Ephrin type-A receptor 4

Receptors in cell-cell communication lists:
- Efna3 (Ephrin-A3): listed by Baccin 2020, ConnectomeDB2025, OmniPath ligrecextra; most lists have ligand and receptor the other way round; inferred from the human pair; membrane ligand; curators' verdict: not expressed; PMID 22568954, 12496762
- Efna4 (Ephrin-A4): listed by Baccin 2020, ConnectomeDB2025, OmniPath ligrecextra; most lists have ligand and receptor the other way round; membrane ligand; curators' verdict: not expressed; PMID 22568954, 10366629, 19836338, 33961781
- Efna2 (Ephrin-A2): listed by Baccin 2020, ConnectomeDB2025; most lists have ligand and receptor the other way round; membrane ligand; curators' verdict: correct; PMID 22568954, 9330863
- Efna5 (Ephrin-A5): listed by Baccin 2020, ConnectomeDB2025; most lists have ligand and receptor the other way round; inferred from the human pair; membrane ligand; curators' verdict: correct; PMID 22568954, 23959867, 9330863
- Efnb1 (Ephrin-B1): listed by Baccin 2020, ConnectomeDB2025; most lists have ligand and receptor the other way round; membrane ligand; curators' verdict: correct; PMID 22568954, 9330863
- Efnb2 (Ephrin-B2): listed by Baccin 2020, ConnectomeDB2025; most lists have ligand and receptor the other way round; membrane ligand; curators' verdict: correct; PMID 22568954, 22660185
- Efnb3 (Ephrin-B3): listed by Baccin 2020, ConnectomeDB2025; most lists have ligand and receptor the other way round; inferred from the human pair; membrane ligand; curators' verdict: correct; PMID 22568954, 9330863
- Efna1 (Ephrin-A1): listed by ConnectomeDB2025; most lists have ligand and receptor the other way round; PMID 22568954